RCSB-MONOMER (cpd29554) in ModelSEED biochemistry

Consumed in:
- PD02233 + RCSB-MONOMER <=> PC00084 (rxn28765)
- MONOMER0-4189 + RCSB-MONOMER <=> CPLX0-7884 + EG12385-MONOMER (rxn28768)